MNXR110243: dTDP-4-oxo-2,6-dideoxy-D-allose 5-epimerase

Reaction: dTDP-4-oxo-2,6-dideoxy-D-allose (MNXM11453) = dTDP-4-oxo-2,6-dideoxy-L-mannose (MNXM2520)
Mass and charge balanced.
Compounds:
- dTDP-4-oxo-2,6-dideoxy-D-allose (MNXM11453; chebi:29722), C16H24N2O14P2, charge 0, SMILES CC1=CN([C@H]2C[C@H](O)[C@@H](COP(=O)(O)OP(=O)(O)O[C@@H]3C[C@H](O)C(=O)[C@@H](C)O3)O2)C(=O)NC1=O
- dTDP-4-oxo-2,6-dideoxy-L-mannose (MNXM2520; chebi:29724), C16H24N2O14P2, charge 0, SMILES CC1=CN([C@H]2C[C@H](O)[C@@H](COP(=O)(O)OP(=O)(O)O[C@@H]3C[C@H](O)C(=O)[C@H](C)O3)O2)C(=O)NC1=O
EC numbers: 5.1.3.-

The same reaction in each source database:
- KEGG R06433 (dTDP-4-oxo-2,6-dideoxy-D-allose 5-epimerase): dTDP-4-oxo-2,6-dideoxy-D-allose <=> dTDP-4-oxo-2,6-dideoxy-L-mannose
- ModelSEED rxn04295 (R06433): dTDP-4-oxo-2,6-dideoxy-D-allose = dTDP-4-oxo-2,6-dideoxy-L-mannose
